Aminopeptidase Q (gene LVRN, UniProt Q6Q4G3, HMDBP13677); also called AP-Q, APQ, CHL2 antigen, Laeverin

Organism: Homo sapiens
EC: 3.4.11.-
Specific function: Metalloprotease which may be important for placentation by regulating biological activity of key peptides at the embryo-maternal interface. On synthetic substrates it shows a marked preference for Leu-4-methylcoumaryl-7-amide (Leu-MCA) over Met-MCA, Arg-LCA and Lys-LCA. Cleaves the N-terminal amino acid of several peptides such as angiotensin-3, kisspeptin-10 and endokinin C.
Domains: Peptidase_M1 (PF01433), DUF3358 (PF11838)

Associated metabolites:
Kisspeptin-10

Gene Ontology:
Biological process: regulation of blood pressure; peptide catabolic process; signal transduction; proteolysis
Cellular component: integral to membrane; plasma membrane; cytoplasm
Molecular function: metalloaminopeptidase activity; peptide binding; zinc ion binding

References:
PMID 14702039, PMID 15489334, PMID 15372022, PMID 14706636, PMID 17525158